Relations of Homo sapiens LAMP3 in Comparative Toxicogenomics Database, through Pathway Commons
Pathway Commons computed the links between genes from records about chemicals. Many just mean that two genes share a chemical or a treatment in the cited papers.

LAMP3 has its expression controlled by IFNA1 [PMID 20370541]; IFNA13 [PMID 20370541]; NOG [PMID 27188386]; TGFB1 [PMID 30165855].
LAMP3 is affected by 17beta-estradiol [PMID 19619570, 20678512, 21185374, 30165855]; 2,2',4,4'-Tetrabromodiphenyl ether [PMID 31173147]; 2,3,7,8-tetrachlorodibenzodioxine [PMID 19619570, 20055451]; 2-palmitoylglycerol [PMID 37199045]; 3,3',5,5'-tetrabromobisphenol A [PMID 33476716]; 3-isobutyl-1-methyl-7H-xanthine [PMID 16997883]; 4,4'-dichlorobiphenyl [PMID 20678512]; 4,4'-sulfonyldiphenol [PMID 31601247]; 4-nonylphenol [PMID 20678512]; 5-aza-2'-deoxycytidine [PMID 20678512]; 8-Br-cAMP [PMID 16997883]; Butylbenzyl phthalate [PMID 20678512]; CGP 52608 [PMID 28238834]; Copper [PMID 20971185]; Lactic Acid [PMID 30851411]; Lasiocarpine [PMID 32234424]; N(alpha)-methyl-L-tryptophan [PMID 31054353]; S-(1,2-dichlorovinyl)-L-cysteine [PMID 35811015]; Tungsten carbide [PMID 20105288]; Vincristine [PMID 23649840]; aflatoxin B1 [PMID 20106945, 21641981, 22100608]; aldehyde [PMID 25014914]; all-trans-retinoic acid [PMID 21934132]; avobenzone [PMID 31016361]; benzo[a]pyrene [PMID 22316170, 27901495, 32234424].
LAMP3 is affected by bicalutamide [PMID 15638997]; bis(2-ethylhexyl) phthalate [PMID 20678512]; bisphenol A [PMID 20170705, 20678512, 25181051]; butanal [PMID 26079696]; cadmium dichloride [PMID 21457566]; cadmium sulfate [PMID 18654764]; cisplatin [PMID 27392435]; cobalt atom [PMID 20105288]; cobalt dichloride [PMID 18654764, 20105288]; cyclosporin A [PMID 20106945, 25562108, 27989131]; daidzein [PMID 20678512]; dexamethasone [PMID 16997883]; diethylstilbestrol [PMID 20678512]; dorsomorphin [PMID 27188386]; doxorubicin [PMID 29803840]; entinostat [PMID 27188386]; ethanol [PMID 28986285]; ethyl methanesulfonate [PMID 23649840]; formaldehyde [PMID 23649840]; genistein [PMID 26865667]; hydrogen peroxide [PMID 20044591]; lead(II) chloride [PMID 18654764]; lipopolysaccharide [PMID 35811015]; lucanthone [PMID 21148553]; methyl methanesulfonate [PMID 23649840].
LAMP3 is affected by nickel atom [PMID 24768652, 25583101]; nickel sulfate [PMID 16780908, 22714537]; ozone [PMID 26035830]; paracetamol [PMID 22230336, 29067470]; pentanal [PMID 26079696]; perfluorononanoic acid [PMID 32588087]; perfluorooctanoic acid [PMID 36326898]; phenylmercury acetate [PMID 26272509, 27188386]; propanal [PMID 26079696]; protein kinase inhibitor [PMID 28003376]; prothioconazole [PMID 35048155]; sodium arsenite [PMID 20816728, 28589171, 29301061, 34032870]; sodium dodecyl sulfate [PMID 31734321]; sunitinib [PMID 31533062]; thifluzamide [PMID 33512557]; trichostatin A [PMID 20678512, 24935251]; valproic acid [PMID 19101580, 23179753, 23527032, 24383497, 25979313, 26272509 and 3 more]; zidovudine [PMID 20370541].
LAMP3 is in a complex with RORA.